ModelSEED biochemistry: compounds

Pyrethrin II (cpd06784): formula C22H28O5, charge 0, mass 372.0; SMILES C=C/C=C\CC1=C(C)[C@@H](OC(=O)[C@@H]2[C@@H](/C=C(\C)C(=O)OC)C2(C)C)CC1=O; InChIKey VJFUPGQZSXIULQ-XIGJTORUSA-N; synonyms (1S)-2-methyl-4-oxo-3-[(2Z)-penta-2,4-dien-1-yl]cyclopent-2-en-1-yl (1R,3R)-3-[(1E)-3-methoxy-2-methyl-3-oxoprop-1-en-1-yl]-2,2-dimethylcyclopropanecarboxylate; KEGG C09894; ChEBI 27474; reaction: (S)-pyrethrolone + (1R,3R)-pyrethroyl-CoA <=> CoA + Pyrethrin II (rxn54923)
Sauroxine (cpd06785): formula C17H27N2O, charge 1, mass 274.0; SMILES C[C@@H]1C[C@H]2CC3=C(CCC(=O)N3)[C@@]3(C1)[C@H]2CCC[NH+]3C; InChIKey HXJHQEWSHQXRPH-ZOPJHEKZSA-O; KEGG C09895
Rotundifolone (cpd06786): formula C10H14O2, charge 0, mass 166.0; SMILES CC(C)=C1CC[C@]2(C)O[C@@H]2C1=O; InChIKey AKASWINDKIEEBO-ZJUUUORDSA-N; synonyms Lippione; KEGG C09896
Selagine (cpd06787): formula C15H19N2O, charge 1, mass 243.0; SMILES C/C=C1/[C@H]2CC(C)=C[C@]1([NH3+])c1ccc(=O)[nH]c1C2; InChIKey APLHEOBEIBHCHW-SEQYCRGISA-O; KEGG C09897
Serratanidine (cpd06789): formula C16H26NO4, charge 1, mass 295.0; SMILES C[C@@]1(O)C[C@H](O)[C@]23CCC[NH+]4CCC[C@@]42C(=O)C[C@@H]3[C@H]1O; InChIKey YCOAYVRPLHVBDP-YSHXYTTRSA-O; KEGG C09899
Serratine (cpd06791): formula C16H26NO3, charge 1, mass 279.0; SMILES C[C@]1(O)C[C@H]2CC(=O)[C@]34CCC[NH+]3CCC[C@]24[C@@H](O)C1; InChIKey SWDKDXWGADMDSP-CHUNWDLHSA-O; KEGG C09901
Spirolucidine (cpd06793): formula C30H51N3O2, charge 2, mass 483.0; SMILES CC(=O)N1CCC[C@@H]2[C@@H](C[C@H]3CCC(=O)[C@@]4(C[C@@H]5C[C@@H](C)C[C@H]6[C@@H]5C[C@@H]4C[NH+]6C)[NH2+]3)C[C@H](C)C[C@@H]21; InChIKey DOAGKNAZGHOTJU-PALKDTOHSA-P; KEGG C09903
Hinokitiol (cpd06794): formula C10H11O2, charge -1, mass 164.0; SMILES CC(C)c1cccc(=O)c([O-])c1; InChIKey FUWUEFKEXZQKKA-UHFFFAOYSA-M; synonyms 4-Isopropyltropolone; beta-Thujaplicin; KEGG C09904
gamma-Thujaplicin (cpd06795): formula C10H12O2, charge 0, mass 164.0; SMILES CC(C)c1ccc(O)c(=O)cc1; InChIKey WKEWHSLZDDZONF-UHFFFAOYSA-N; synonyms 5-Isopropyltropolone; KEGG C09905
Thujone (cpd06796): formula C10H16O, charge 0, mass 152.0; SMILES CC(C)[C@]12CC(=O)[C@H](C)[C@H]1C2; InChIKey USMNOWBWPHYOEA-MRTMQBJTSA-N; synonyms (-)-3-Isothujone; (-)-3-Thujanone; KEGG C09906
Acanthicifoline (cpd06797): formula C10H12N2O2, charge 0, mass 192.0; SMILES COc1cncc2c1CC(=O)NC2C; InChIKey JSJALGZAHYXCKU-UHFFFAOYSA-N; KEGG C09907
Thymol (cpd06798): formula C10H14O, charge 0, mass 150.0; SMILES Cc1ccc(C(C)C)c(O)c1; InChIKey MGSRCZKZVOBKFT-UHFFFAOYSA-N; synonyms 1-hydroxy-5-methyl-2-isopropylbenzene; 2-isopropyl-5-methylphenol; 3-p-cymenol; 5-METHYL-2-(1-METHYLETHYL)PHENOL; 5-methyl-2-(propan-2-yl)phenol; 5-methyl-2-isopropylphenol; 6-isopropyl-3-methylphenol; 6-isopropyl-m-cresol; KEGG C09908; ChEBI 27607; reaction: 2 O2 + gamma-Terpinene + 2 reduced [NADPH--hemoprotein reductase] <=> 3 H2O + 2 H+ + Thymol + 2 oxidized [NADPH--hemoprotein reductase] (rxn56308)
Thymyl acetate (cpd06799): formula C12H16O2, charge 0, mass 192.0; SMILES CC(=O)Oc1cc(C)ccc1C(C)C; InChIKey WFMIUXMJJBBOGJ-UHFFFAOYSA-N; KEGG C09909
Actinidine (cpd06800): formula C10H14N, charge 1, mass 147.0; SMILES Cc1c[nH+]cc2c1CC[C@@H]2C; InChIKey ZHQQRIUYLMXDPP-ZETCQYMHSA-O; synonyms (-)-Actinidine; KEGG C09910; reaction: Actinidine => Geraniol (rxn12145)
Umbellulone (cpd06801): formula C10H14O, charge 0, mass 150.0; SMILES CC1=CC(=O)[C@@]2(C(C)C)C[C@@H]12; InChIKey LTTVJAQLCIHAFV-WCBMZHEXSA-N; synonyms (-)-Umbellulone; KEGG C09911
Arenaine (cpd06802): formula C11H18N3O, charge 1, mass 208.0; SMILES C=CC1(C)CC[C@H]2[C@H](C)C(=O)[NH+]=C(N)N21; InChIKey JICZMZVYTMAXGX-KHSUWTBESA-O; KEGG C09912
Verbenone (cpd06803): formula C10H14O, charge 0, mass 150.0; SMILES CC1=C2CC(C(=O)C1)C2(C)C; InChIKey LEXWWQVRWFGKCF-UHFFFAOYSA-N; KEGG C09913
Bakankoside (cpd06804): formula C16H23NO8, charge 0, mass 357.0; SMILES C=C[C@H]1[C@H](O[C@@H]2O[C@H](CO)[C@@H](O)[C@H](O)[C@H]2O)OC=C2C(=O)NCC[C@H]21; InChIKey CYRRHDGXDUVPMO-ZASXJUAOSA-N; KEGG C09914
Boschniakine (cpd06805): formula C10H11NO, charge 0, mass 161.0; SMILES C[C@@H]1CCc2c(C=O)cncc21; InChIKey OPRAONAUWNNOOV-SSDOTTSWSA-N; synonyms (R)-6,7-Dihydro-7-methyl-5H-2-pyrindine-4-carbaldehyde; KEGG C09915
Acrovestone (cpd06806): formula C32H41O8, charge -1, mass 552.0; SMILES COc1c(CC=C(C)C)c([O-])c(C(CC(C)C)c2c(O)c(CC=C(C)C)c(O)c(C(C)=O)c2O)c(O)c1C(C)=O; InChIKey KLFWXYAHGSXKAW-UHFFFAOYSA-M; KEGG C09916
Arnebinol (cpd06807): formula C16H20O2, charge 0, mass 244.0; SMILES C/C1=C\Cc2cc(ccc2O)OC/C(C)=C/CC1; InChIKey BSXTWYDVYNXVHH-YKNDAMCPSA-N; KEGG C09917
Aucuparin (cpd06808): formula C14H14O3, charge 0, mass 230.0; SMILES COc1cc(-c2ccccc2)cc(OC)c1O; InChIKey KCKBEANTNJGRCV-UHFFFAOYSA-N; synonyms 2,6-dimethoxy-4-phenylphenol; 3,5-Dimethoxy-(1,1'-biphenyl)-4-ol; 3,5-dimethoxy-(1,1'-biphenyl)-4-ol; KEGG C09918; MetaCyc CPD-14666; reaction: S-Adenosyl-L-methionine + noraucuparin <=> S-Adenosyl-homocysteine + H+ + Aucuparin (rxn41629)
Bergenin (cpd06809): formula C14H16O9, charge 0, mass 328.0; SMILES COc1c(O)cc2c(c1O)[C@@H]1O[C@H](CO)[C@@H](O)[C@H](O)[C@H]1OC2=O; InChIKey YWJXCIXBAKGUKZ-HJJNZUOJSA-N; KEGG C09919
Brazilin (cpd06810): formula C16H14O5, charge 0, mass 286.0; SMILES Oc1ccc2c(c1)OC[C@]1(O)Cc3cc(O)c(O)cc3[C@H]21; InChIKey UWHUTZOCTZJUKC-JKSUJKDBSA-N; KEGG C09920
3-Butylidene-7-hydroxyphthalide (cpd06811): formula C12H12O3, charge 0, mass 204.0; SMILES CCC/C=C1\OC(=O)c2c(O)cccc21; InChIKey XLFDJKJEYMKLJX-YFHOEESVSA-N; KEGG C09921
Cleomiscosin A (cpd06812): formula C20H18O8, charge 0, mass 386.0; SMILES COc1cc([C@H]2Oc3c(OC)cc4ccc(=O)oc4c3O[C@@H]2CO)ccc1O; InChIKey OCBGWPJNUZMLCA-NVXWUHKLSA-N; KEGG C09922
Cyperine (cpd06813): formula C15H16O4, charge 0, mass 260.0; SMILES COc1cc(C)c(Oc2cc(C)cc(O)c2)c(O)c1; InChIKey KXXZLMLLYMPYJE-UHFFFAOYSA-N; KEGG C09923
Daphneticin (cpd06814): formula C20H18O8, charge 0, mass 386.0; SMILES COc1cc([C@H]2Oc3ccc4ccc(=O)oc4c3O[C@@H]2CO)cc(OC)c1O; InChIKey QLFQDIADUIVNRF-CRAIPNDOSA-N; KEGG C09924
5,6-Dehydrokawain (cpd06815): formula C14H12O3, charge 0, mass 228.0; SMILES COc1cc(/C=C/c2ccccc2)oc(=O)c1; InChIKey DKKJNZYHGRUXBS-BQYQJAHWSA-N; KEGG C09925
Dihydromethysticin (cpd06816): formula C15H16O5, charge 0, mass 276.0; SMILES COC1=CC(=O)O[C@@H](CCc2ccc3c(c2)OCO3)C1; InChIKey RSIWXFIBHXYNFM-NSHDSACASA-N; KEGG C09926
Euglobal-Ia1 (cpd06817): formula C23H29O5, charge -1, mass 385.0; SMILES CC(C)C[C@H]1c2c([O-])c(C=O)c(O)c(C=O)c2O[C@]2(C)C=CC(C(C)C)C[C@H]12; InChIKey GCAXPYWXIWWHHT-OPNYMYKSSA-M; KEGG C09927
Flossonol (cpd06818): formula C13H16O3, charge 0, mass 220.0; SMILES COc1cc2c(cc1C)C(=O)[C@H](C)C[C@@H]2O; InChIKey UCEGSXPHVOXHBN-KCJUWKMLSA-N; KEGG C09928
Garcinol (cpd06819): formula C38H49O6, charge -1, mass 601.0; SMILES C=C(C)[C@@H](CC=C(C)C)C[C@@]12C[C@@H](CC=C(C)C)C(C)(C)[C@@](CC=C(C)C)(C(=O)C(C(=O)c3ccc(O)c(O)c3)=C1[O-])C2=O; InChIKey QDKLRKZQSOQWJQ-SMDXAGPFSA-M; KEGG C09929
Goniothalenol (cpd06820): formula C13H12O4, charge 0, mass 232.0; SMILES O=C1C=C[C@@H]2O[C@H](c3ccccc3)[C@@H](O)[C@@H]2O1; InChIKey ZKIRVBNLJKGIEM-WKSBVSIWSA-N; synonyms Altholactone; KEGG C09930
Haematoxylin (cpd06821): formula C16H14O6, charge 0, mass 302.0; SMILES Oc1cc2c(cc1O)[C@@H]1c3ccc(O)c(O)c3OC[C@]1(O)C2; InChIKey WZUVPPKBWHMQCE-XJKSGUPXSA-N; synonyms C.I. 75290; Natural Black 1; KEGG C09931
Haemocorin (cpd06822): formula C32H34O14, charge 0, mass 642.0; SMILES COC1=Cc2cc(O[C@@H]3O[C@H](CO)[C@@H](O[C@@H]4O[C@H](CO)[C@@H](O)[C@H](O)[C@H]4O)[C@H](O)[C@H]3O)c(O)c3c(-c4ccccc4)ccc(c23)C1=O; InChIKey CFJSNBSMMRKLEP-CXWOCMNWSA-N; KEGG C09932
Cantleyine (cpd06823): formula C11H13NO3, charge 0, mass 207.0; SMILES COC(=O)c1cncc2c1C[C@H](O)[C@@H]2C; InChIKey MJGLQDXKEOEIFB-LDWIPMOCSA-N; KEGG C09933
Cassinine (cpd06824): formula C44H51NO17, charge 0, mass 865.0; SMILES CC[C@@H]1CCC(=O)O[C@H]2[C@H](OC(C)=O)[C@H](OC(C)=O)[C@@]3(COC(C)=O)[C@H](OC(C)=O)[C@H](OC(C)=O)[C@@H]4[C@@H](OC(=O)c5ccccc5)[C@]3(O[C@@]4(C)COC(=O)c3cccnc31)[C@@H]2C; InChIKey DSIMUNJDGBYLQE-NGZMAJMFSA-N; KEGG C09934
Catheduline E2 (cpd06825): formula C38H40N2O11, charge 0, mass 700.0; SMILES CC(=O)O[C@H]1C[C@@H](C)[C@@]23C[C@@H]([C@@H](OC(=O)c4cccnc4)[C@H](OC(=O)c4ccccc4)[C@]2(COC(=O)c2cccnc2)[C@H]1OC(C)=O)C(C)(C)O3; InChIKey JNJVNIAUYUVQJX-VIUWVPTDSA-N; KEGG C09935
Heritonin (cpd06826): formula C16H18O3, charge 0, mass 258.0; SMILES COc1cc2c(cc1C)C1=C(C)C(=O)O[C@H]1C[C@H]2C; InChIKey CEVWVTGBJBHAMO-CLAHSXSESA-N; KEGG C09936
Celapanine (cpd06827): formula C30H35NO10, charge 0, mass 569.0; SMILES CC(=O)O[C@@H]1[C@@H]2[C@@H](OC(=O)c3ccoc3)[C@]3(OC2(C)C)C(C)CC[C@H](OC(C)=O)[C@@]3(C)[C@H]1OC(=O)c1cccnc1; InChIKey MHXMEJIEIHJTGN-GTTNOKDOSA-N; KEGG C09937
(+)-8-Hydroxycalamenene (cpd06828): formula C15H22O, charge 0, mass 218.0; SMILES Cc1cc(O)c2c(c1)[C@@H](C(C)C)CC[C@@H]2C; InChIKey FDMKIGKOMRSCAW-NWDGAFQWSA-N; KEGG C09938
Strobopinin (cpd06829): formula C16H14O4, charge 0, mass 270.0; SMILES Cc1c(O)cc2c(c1O)C(=O)C[C@@H](c1ccccc1)O2; InChIKey INBPQAJYHSJVRY-ZDUSSCGKSA-N; KEGG C09939
Chaksine (cpd06830): formula C22H40N6O4, charge 2, mass 452.0; SMILES C[C@@H]1CCC[C@H]([C@@H]2C[NH+]=C(N)N2)C(=O)OC[C@H](C)CCC[C@H]([C@@H]2C[NH+]=C(N)N2)C(=O)OC1; InChIKey CGGAHJGHSHWGLE-WJQMWINMSA-P; KEGG C09940
Hypercalin B (cpd06831): formula C33H41O5, charge -1, mass 517.0; SMILES C=C(C)[C@H]1CC[C@](C)(O)[C@@H]1CC1=C(O)C(CC=C(C)C)(CC=C(C)C)C(=O)C(C(=O)c2ccccc2)=C1[O-]; InChIKey NTCBJJMOLYDOIE-OKQRBPQJSA-M; KEGG C09941
Karwinaphthol B (cpd06832): formula C17H20O4, charge 0, mass 288.0; SMILES COc1cc(OC)c2c(O)c3c(cc2c1)C[C@H](C)O[C@@H]3C; InChIKey DJBNDURQGGCIGN-VHSXEESVSA-N; KEGG C09942
Dendrobine (cpd06833): formula C16H26NO2, charge 1, mass 263.0; SMILES CC(C)[C@@H]1[C@H]2OC(=O)[C@@H]1[C@@H]1CC[C@@H]3C[NH+](C)[C@H]2[C@@]31C; InChIKey RYAHJFGVOCZDEI-UFFNCVEVSA-O; KEGG C09943
Karwinskione (cpd06834): formula C32H32O7, charge 0, mass 528.0; SMILES COc1cc(OC)c2cc3c(c(-c4ccc5cc6c(c(O)c5c4O)C(=O)CC(C)(O)C6)c2c1)CC(C)OC3C; InChIKey XFQXBYAOHZIDSQ-UHFFFAOYSA-N; KEGG C09944
Deoxynupharidine (cpd06835): formula C15H24NO, charge 1, mass 233.0; SMILES C[C@H]1CC[C@H]2[C@H](C)CC[C@@H](c3ccoc3)[NH+]2C1; InChIKey VACYOTYBTLYIEB-NEBZKDRISA-O; KEGG C09945
Enicoflavine (cpd06836): formula C10H13NO4, charge 0, mass 211.0; SMILES C=CC(C=O)C1(O)CCOC(=O)/C1=C/N; InChIKey GBJQPSBGSKNYHV-YVMONPNESA-N; synonyms 3-(Aminomethylene)-alpha-ethenyltetrahydro-4-hydroxy-2-oxo-2H-pyran- 4-acetaldehyde; 3-(Aminomethylene)-alpha-ethenyltetrahydro-4-hydroxy-2-oxo-2H-pyran-4-acetaldehyde; KEGG C09946
Kawain (cpd06837): formula C14H14O3, charge 0, mass 230.0; SMILES COC1=CC(=O)O[C@@H](/C=C/c2ccccc2)C1; InChIKey XEAQIWGXBXCYFX-GUOLPTJISA-N; synonyms (6R)-4-methoxy-6-[(E)-2-phenylethenyl]-5,6-dihydro-2H-pyran-2-one; (R)-(+)-kavain; Kavain; KEGG C09947; MetaCyc CPD-22603; reaction: S-Adenosyl-L-methionine + (E)-5,6-dihydro-4-hydroxy-6-(styryl)pyran-2-one <=> S-Adenosyl-homocysteine + H+ + Kawain (rxn60028)
Kolanone (cpd06838): formula C33H41O4, charge -1, mass 501.0; SMILES CC(C)=CCC/C(C)=C/C[C@@]1(CC=C(C)C)C(=O)C(C(=O)c2ccccc2)=C([O-])C(CC=C(C)C)=C1O; InChIKey QRKXZTBPUWMKHJ-BAWJEBPFSA-M; KEGG C09948
Fabianine (cpd06839): formula C14H21NO, charge 0, mass 219.0; SMILES Cc1ccc2c(n1)[C@H](C(C)(C)O)CC[C@@H]2C; InChIKey ZKWQRKACMGTYMH-JOYOIKCWSA-N; KEGG C09949
Lapachenole (cpd06840): formula C16H16O2, charge 0, mass 240.0; SMILES COc1cc2c(c3ccccc13)OC(C)(C)C=C2; InChIKey BFGQXXNDFKWDMA-UHFFFAOYSA-N; KEGG C09950
Maclurin (cpd06841): formula C13H10O6, charge 0, mass 262.0; SMILES O=C(c1ccc(O)c(O)c1)c1c(O)cc(O)cc1O; InChIKey XNWPXDGRBWJIES-UHFFFAOYSA-N; KEGG C09951; MetaCyc CPD-20021
Methysticin (cpd06842): formula C15H14O5, charge 0, mass 274.0; SMILES COC1=CC(=O)O[C@@H](/C=C/c2ccc3c(c2)OCO3)C1; InChIKey GTEXBOVBADJOQH-FWEMWIAWSA-N; KEGG C09952
Monocerin (cpd06843): formula C16H20O6, charge 0, mass 308.0; SMILES CCC[C@H]1C[C@H]2OC(=O)c3c(cc(OC)c(OC)c3O)[C@H]2O1; InChIKey VAYQNUBOZLPGDH-OLXJLDBKSA-N; KEGG C09953